A mathematical model


Rules and equations
- d(T)/dt = s_V - mu_T * T + r * T * (1 - (T + T_1) / T_max) - k_1 * V * T - k_1_ * V_ * T
- d(T_1)/dt = k_1 * V * T + k_1_ * V_ * T - mu_T * T_1 - k_2 * T_1
- d(T_2)/dt = k_2 * T_1 - k_1D * D * T_2 - mu_b * T_2
- d(T_D2)/dt = k_1D * D * T_2 - k_s * T_D2 - mu_bD * T_D2
- d(T_D1)/dt = k_s * T_D2 - mu_TD * T_D1
- d(D)/dt = N_D_t * mu_bD * T_D2 + pi_D_t * T_D1 - mu_D * D
- d(V)/dt = N_t * mu_b * T_2 + N_2_t * mu_bD * T_D2 - k_1 * V * T - mu_V * V
- d(V_)/dt = N_t_ * mu_bD * T_D2 + pi_t_ * T_D1 - mu_V * V_ - k_1_ * T * V_
- s_V = s_0 * theta / (theta + V)
- N_D_t = 0.2 * N_t
- pi_D_t = 0.3 * mu_b * N_t
- N_2_t = 0.6 * N_t
- N_t_ = 0.2 * N_t
- pi_t_ = 0.1 * mu_b * N_t
- N_t = N_0 * (1 + gamma * time^2 / (time^2 + t_c^2))
- T_tot = T + T_1 + T_2

Parameters
mu_T = 0.02; r = 0.03; T_max = 1500; s_0 = 10; theta = 1; T = 1000; k_2 = 0.017; T_1 = 0; k_1D = 2.4e-06; mu_b = 0.24; T_2 = 0; k_s = 0.24
mu_bD = 0.17; T_D2 = 0; mu_TD = 0.02; T_D1 = 0; mu_D = 2.4; D = 0; k_1 = 2.4e-05; mu_V = 2.4; V = 0.001; k_1_ = 2.4e-06; V_ = 0; N_0 = 300
gamma = 25; t_c = 7305

This is Nelson1995_HIV1therapy_DIVadministraion_ModelA (BioModels MODEL1006230081).

Publication: PMID 7881191

This a model from the article:
Modeling defective interfering virus therapy for AIDS: conditions for DIV survival.
Nelson GW, Perelson AS. Math Biosci 1995 Feb;125(2):127-53 7881191 ,
Abstract:
The administration of a genetically engineered defective interfering virus (DIV) that interferes with HIV-1 replication has been proposed as a therapy for HIV-1 infection and AIDS. The proposed interfering virus, which is designed to superinfect HIV-1 infected cells, carries ribozymes that cleave conserved regions in HIV-1 RNA that code for the viral envelope protein. Thus DIV infection of HIV-1 infected cells should reduce or eliminate viral production by these cells. The success of this therapeutic strategy will depend both on the intercellular interaction of DIV and HIV-1, and on the overall dynamics of virus and T cells in the body. To study these dynamical issues, we have constructed a mathematical model of the interaction of HIV-1, DIV, and CD4+ cells in vivo. The results of both mathematical analysis and numerical simulation indicate that survival of the engineered DIV purely on a peripheral blood HIV-1 infection is unlikely. However, analytical results indicate that DIV might well survive on HIV-1 infected CD4+ cells in lymphoid organs such as lymph nodes and spleen, or on other HIV-1 infected cells in these organs.
This model was taken from the CellML repository and automatically converted to SBML.
The original model was: Nelson GW, Perelson AS. (1995) - version=1.0
The original CellML model was created by:
Ethan Choi
The University of Auckland